Possible Homo sapiens genes, matched automatically to the figure's text: IGF1, IGF2, AKT1

Caption: In the setting of muscle atrophy, nNOS activates FoxO, which is required for upregulation of the E3 ligases MuRF-1 and MAFbx. These E3s in part mediate the increase in protein turnover seen during muscle atrophy. IGF1 was previously shown to be able to block MuRF-1 and MAFbx upregulation by activating the Akt pathway. Akt phosphorylates the FoxO transcription factors, keeping them out of the nucleus. nNOS might act by inhibiting Akt signaling, thus allowing FoxO transcription factors to traffic to the nucleus. Alternatively, nNOS could act directly on FoxO proteins or via an undiscovered mechanism to activate the FoxO-induced muscle atrophy program. In this issue of the JCI, Suzuki et al. () demonstrate that nNOS is dysregulated, departing from DGC and resulting in the activation of FoxO transcription. IKK, inducible IκB kinase.
Paper: Two tales concerning skeletal muscle. David J. Glass. J Clin Invest. 2007 Sep 4;117(9):2388-2391. PMC1952649, F2
Pathway figure: Two tales concerning skeletal muscle
